How to Screen and Prevent Metabolic Syndrome in Patients of PCOS Early: Implications From Metabolomics
How to Screen and Prevent Metabolic Syndrome in Patients of PCOS Early: Implications From Metabolomics. Xiaoxuan Zhao, et al. Front Endocrinol (Lausanne). 2021;12:659268. PMC8207510, F6

The metabolic network analysis for differential metabolites of PCOS vs. PCOS-MS. In this diagram, the red dot represented a metabolic pathway; yellow dot represents enzyme; green dot represents background material; blue dot represents a chemical reaction; and a green square represents the difference of materials.
